# Cytoplasmic bodies
Organism: Homo sapiens
Source: HPA subcellular, location

Members (72):
AGO1, AGO2, AGO3, AGO4, ANXA2R, BARD1, BTBD1, CDK9, CMA1, CNOT9, CTSH, DCP1A, DCP2, DDX6, EDC3, EDC4, EIF4E, EPOP, FLG, GABPB1, GHR, HOMER3, HOXD10, IPCEF1, KCNG3, KCNQ5, KCTD8, KMT5B, KTI12, LINGO2, LMNTD2, LSM1, LSM14A, MAN2A2, MAP1LC3C, MFSD2A, MOBP, MYO3A, NFKBIZ, OTUB1, PATL1, PCBP1, PCDHA11, PIWIL3, POLDIP3, POLI, PPP6R2, PSMC2, RBM6, SERPINB1
SHB, SLC39A2, SMG5, SNCAIP, SNRPB2, TAF5L, TAS2R5, TBX1, TDRD7, TLNRD1, TMEM62, TNPO1, TSTD1, TTC4, UNK, UPF2, YTHDC2, YTHDF2, ZC3H12A, ZC3H12D, ZNF320, ZNF585B